One subsystem of Curated model of A. baumannii AB0057 (BioModels MODEL2406250011), a genome-scale metabolic model of Acinetobacter baumannii AB0057: 13 reactions and 8 genes.

- ATP + Cobinamide + H+ ⇌ Adenosyl cobinamide + triphosphate(5-) in the cytoplasm. Cobinamide adenyltransferase (EC 2.5.1.17), encoded by unknown gene.
- Adenosyl cobinamide + ATP → Adenosyl cobinamide phosphate + ADP + H+ in the cytoplasm. Adenosyl cobinamide kinase (EC 2.7.1.156), encoded by g.1744.peg.31.
- Adenosyl cobinamide phosphate + GTP + H+ → Adenosine-GDP-cobinamide + Diphosphate in the cytoplasm. Adenosyl cobinamide phosphate guanyltransferase (EC 2.7.1.156, 2.7.7.62), encoded by 480119.5.peg.1832.
- Adenosine-GDP-cobinamide + N1-(alpha-D-ribosyl)-5,6-dimethylbenzimidazole → Adenosylcobalamin + GMP + H+ in the cytoplasm. Adenosylcobalamin 5'-phosphate synthase (EC 3.1.3.73, 2.7.8.26), encoded by 480119.5.peg.1836.
- Adenosyl cobinamide + GTP → Adenosyl cobinamide phosphate + GDP + H+ in the cytoplasm. Adenosyl cobinamide kinase (EC 2.7.1.156), encoded by g.1744.peg.31.
- cobalt-precorrin 5 + H2O → acetaldehyde + Cobalt-precorrin-5b + H+ in the cytoplasm. Precorrin-5 C1-methyltransferase, step 1, encoded by g.1744.peg.1014.
- 2 Cob(II)yrinate a,c diamide + NADH → 2 Cob(I)yrinate a,c diamide + H+ + NAD+ in the cytoplasm. Cob(II)yrinic acid a,c-diamide reductase (EC 1.16.8.1), encoded by 480119.5.peg.3249.
- ATP + Cob(I)yrinate a,c diamide + H+ → Adenosyl cobyrinate diamide + triphosphate(5-) in the cytoplasm. Cob(I)yrinic acid a,c-diamide adenosyltransferase (EC 2.5.1.17), encoded by 480119.5.peg.3249.
- N1-(5-Phospho-alpha-D-ribosyl)-5,6-dimethylbenzimidazole + H2O → phosphate + N1-(alpha-D-ribosyl)-5,6-dimethylbenzimidazole in the cytoplasm. Alpha-ribazole 5-phosphate phosphatase (EC 3.1.3.-, 3.1.3.73), encoded by g.1744.peg.169.
- Fe2+ + sirohydrochlorin → 3 H+ + Siroheme in the cytoplasm. Sirohydrochlorin ferrochelatase (EC 2.1.1.107, 1.3.1.76, 4.99.1.4), encoded by g.1744.peg.2600.
- S-Adenosyl-L-methionine + Uroporphyrinogen III ⇌ S-Adenosyl-L-homocysteine + H+ + Precorrin 1 in the cytoplasm. S adenosyl L methionine uroporphyrinogen III C methyltransferase, encoded by g.1744.peg.2600.
- S-Adenosyl-L-methionine + Precorrin 1 ⇌ S-Adenosyl-L-homocysteine + dihydrosirohydrochlorin in the cytoplasm. S adenosyl L methionine precorrin 1 C methyltransferase, encoded by g.1744.peg.2600.
- Co2+ + dihydrosirohydrochlorin → cobalt-precorrin 2 + 3 H+ in the cytoplasm. Sirohydrochlorin cobaltochelatase (EC 4.99.1.3), encoded by 480119.5.peg.3028.

Subsystem: Vitamin B12 metabolism